Sugar Starvation Disrupts Lipid Breakdown by Inducing Autophagy in Embryonic Axes of Lupin (Lupinus spp.) Germinating Seeds
Sugar Starvation Disrupts Lipid Breakdown by Inducing Autophagy in Embryonic Axes of Lupin (Lupinus spp.) Germinating Seeds. Sławomir Borek, et al. Int J Mol Sci. 2023 Jul;24(14):11773. PMC10380618, F1

Simplified scheme of interconnections between storage lipid and protein breakdown in germinating lupin seeds. During lipid breakdown, fatty acids released by lipases from triacylglycerols (TAG) deposited in lipid droplets are oxidized in the peroxisome through β-oxidation. The next step of lipid breakdown involves the glyoxylate cycle, which operates partially in the peroxisome (also known as the glyoxysome) and the cytoplasm. The final product of lipid mobilization is sucrose, which is one of the most important carbon transport forms, and it can also be used as a respiratory substrate. However, in germinating lupin seeds, the main respiratory substrates are amino acids. With the intense amino acid interconversions in tissues of lupin germinating seeds, toxic ammonia is generated, and to maintain a low level of this byproduct, asparagine is synthesized in high amounts to utilize ammonia. Some metabolites of the glyoxylate cycle are subtracted from the typical pathway of lipid breakdown and can be used as respiratory substrates as well or be involved in amino acid metabolism. It was evidenced that in germinating lupine seeds, a pool of lipid-derived carbon skeletons is directed for amino acid synthesis, and glutamate and asparagine are among the main targets of carbon flow from lipid to amino acids. Based on data from the literature [,,,,,]. ACOX Acyl-CoA oxidase, AS asparagine synthase (glutamine-hydrolyzing), ATs aminotransferases, cACO aconitase (cytosolic fraction), cIDH isocitrate dehydrogenase (NADP-dependent, cytosolic fraction), cMDH malate dehydrogenase (cytosolic fraction), GDH glutamate dehydrogenase, GOGAT glutamate synthase, GS glutamine synthetase (glutamate-ammonia ligase), ICL isocitrate lyase, CAT catalase, LIP lipase, PEPCK phosphoenolpyruvate carboxykinase, TAG triacylglycerol.
